kinC
Bacillus subtilis 168, DBTBS 4.1

Genes
Genes Synonyms Direction Genome position Function COG ID
kinC ssb + 1518333..1519619 COG0642T

Operon evidence: ND
Reference:

Promoters

Binding factor Regulation Location Absolute position Binding seq.(cis-element) Experimental evidence
SigA Promoter -46:+18 1518262..1518325 TACATATTTTACTCAATTATTTGTCGAAGAATGGTACAATAAGTAGAGAAACACAAGCGGCAGG LeDeaux JR, et al. (1995): PE
Kobayashi K, et al. (1995): PE
Spo0A Positive -30:-1 1518277..1518306 ATTATTTGTCGAAGAATGGTACAATAAGTA Kobayashi K, et al. (1995): GS FT

Terminator

No Data
